Map of the KEGG pathway “Pathways in Cancer” displaying genes with differentially expressed mRNA fragments and miRNA targets specific to a time period prior to diagnosis
Serum RNA Profiling in the 10-Years Period Prior to Diagnosis of Testicular Germ Cell Tumor. Joshua Burton, et al. Front Oncol. 2020;10:574977. PMC7673397, Figure 8

Map of the KEGG pathway “Pathways in Cancer” displaying genes with differentially expressed mRNA fragments and miRNA targets specific to a time period prior to diagnosis. The genes partially highlighted are significantly associated within the four time frames 0–2, 2–5, 5–8, or 8–10 years prior to diagnosis. Section of the gene highlighted corresponds to which time frame the gene is associated with, and color of the gene corresponds to how many time frames it can be found in.
